Lysine-arginine-ornithine-binding periplasmic protein (argT, b2310, UniProt P09551); also called LAO-binding protein

Organism: Escherichia coli K-12 MG1655
Location: Periplasm
General function: Involved in transporter activity
Specific function: This periplasmic binding protein is involved in an arginine transport system. ArgT and histidine-binding protein J (hisJ) interact with a common membrane-bound receptor, hisP

Reactions:
L-Lysine + Adenosine triphosphate + Water => Adenosine diphosphate + Phosphate + Hydrogen ion + L-Lysine + ADP

Metabolites:
Adenosine triphosphate; ADP; Hydrogen ion; L-Arginine; L-Lysine; Ornithine; Phosphate; Water

Gene Ontology:
Component: cell part; outer membrane-bounded periplasmic space; periplasmic space
Function: transporter activity
Process: establishment of localization; transport

References:
PMID 9278503, PMID 16738553, PMID 9298646, PMID 3040734, PMID 9205837